The Inorganic Phosphate Transporter (PiT) Family (TC 2.A.20)

Transporter Classification Database family. Class 2: Electrochemical Potential-driven Transporters; subclass 2.A: Porters (uniporters, symporters, antiporters). 26 transport systems.

2.A.20.1.1  Low affinity Pi or phosphate-zinc complex uptake transporter #1, PitA (Km=2 μM) (Me·Pi:H+ symporter) (Beard et al. 2000; Jackson et al. 2008). Also transports tellurite (TeO32-) slowly (Elías et al. 2012; Borghese et al. 2016).
Example: PitA of E. coli (P0AFJ7) [Bacteria]
Substrates: hydron, phosphate(3-), tellurite
Protein: pitA (P0AFJ7) - Low-affinity inorganic phosphate transporter PitA - Escherichia coli (strain K12) - 10 TMS - Cell inner membrane / Multi-pass membrane protein
PMIDs: 8041620, 9278503, 16738553, 15919996
Pfam: PF01384

2.A.20.1.2  Low affinity Pi transporter #2, PitB (Km=30 μM) PitB, like PitA is also a Me·Pi:H+ symporter (Borghese et al. 2016)
Example: PitB of E. coli [Bacteria]
Substrates: phosphate(3-)
Protein: pitB (P43676) - Low-affinity inorganic phosphate transporter PitB - Escherichia coli (strain K12) - 10 TMS - Cell inner membrane / Multi-pass membrane protein
PMIDs: 9278503, 16738553, 7775463, 15919996
Pfam: PF01384

2.A.20.1.3  Probable low-affinity inorganic phosphate transporter, Pit
Example: Pit of Mycobacterium bovis [Actinobacteria]
Substrates: phosphate(3-)
Protein: pit (P59950) - Probable low-affinity inorganic phosphate transporter - Mycobacterium bovis (strain ATCC BAA-935 / AF2122/97) - 9 TMS - Cell membrane / Multi-pass membrane protein
PMIDs: 12788972
Pfam: PF01384

2.A.20.1.4  Probable low-affinity inorganic phosphate transporter
Example: Pit of Rhizobium meliloti [Bacteria]
Substrates: phosphate(3-)
Protein: pit (O30499) - Probable low-affinity inorganic phosphate transporter - Rhizobium meliloti (strain 1021) (Ensifer meliloti) (Sinorhizobium meliloti) - 10 TMS - Cell membrane / Multi-pass membrane protein
PMIDs: 9696772, 11481430, 11474104
Pfam: PF01384

2.A.20.1.5  Putative low affinity Pi transporter PitH1, Sco4138 (Santos-Beneit et al. 2008).
Example: PitH1 of Streptomyces coelicolor. [Actinobacteria]
Substrates: phosphate(3-)
Protein: Q9KZW3 - Phosphate transport protein - Streptomyces coelicolor (strain ATCC BAA-471 / A3(2) / M145) - 8 TMS

2.A.20.1.6  Putative low affinity Pi transporter PitH2, Sco1845 (Santos-Beneit et al., 2008).
Example: PitH2 of Streptomyces coelicolor. [Actinobacteria]
Substrates: phosphate(3-)
Protein: Q9RJ23 - Putative low-affinity phosphate transport protein - Streptomyces coelicolor (strain ATCC BAA-471 / A3(2) / M145) - 11 TMS

2.A.20.1.7  Low affinity inorganic phosphate uptake porter of 335 aas, PitA (Kim et al. 2014; Mechler L, ... Bertram R, personal communication).
Example: PitA of Staphylococcus aureus [Firmictues]
Substrates: phosphate(3-)
Protein: D9RF44 - Low-affinity inorganic phosphate transporter - Staphylococcus aureus (strain JKD6159) - 8 TMS

2.A.20.2.1  Pi-repressible Pi:Na+ symporter
Example: Pho4 of Neurospora crassa [Eukaryotes]
Substrates: sodium(1+), phosphate(3-)
Protein: pho-4 (P15710) - Phosphate-repressible phosphate permease pho-4 - Neurospora crassa (strain ATCC 24698 / 74-OR23-1A / CBS 708.71 / DSM 1257 / FGSC 987) - 10 TMS - Membrane / Multi-pass membrane protein
PMIDs: 2531109, 12712197
Pfam: PF01384

2.A.20.2.2  High affinity Pi:Na+ symporter, Pho89, of 574 aas and possibly 12 TMSs in a 6 + 6 TMS arrangement.
Example: Pho89 (YBR296c) of Saccharomyces cerevisiae [Eukaryotes]
Substrates: sodium(1+), phosphate(3-)
Protein: PHO89 (P38361) - Phosphate permease PHO89 - Saccharomyces cerevisiae (strain ATCC 204508 / S288c) (Baker's yeast) - 12 TMS - Membrane / Multi-pass membrane protein
PMIDs: 7813418, 9671031
Pfam: PF01384

2.A.20.2.3  Gibbon ape leukemia virus receptor 2/sodium-dependent phosphate uptake transporter, Pi:Na+ symporter, PiT2, PiT-2, GLVR2, SLC20A2. Mapping of the minimal transporting unit suggested a structure universal to all PiT-related proteins (Battger and Pedersen, 2011).The protein can transport Pi in the absence of Na+, and mutations allow Na+ transport in the absence of Pi. Transmembrane amino acids E(55) and E(575) appear to be responsible for linking Pi import to Na+symport (Bøttger et al. 2006). SLC20A2 variants cause the loss of Pi transport activity in mammalian cells (Sekine et al. 2019). Mutation of SLC20A2 seems to cause hereditary multiple exostoses (Li et al. 2020). It has been associated with Primary Familial Brain Calcification (PFBC) (Wang et al. 2012; Monfrini et al. 2023). Inorganic phosphate exporter heterozygosity in mice leads to brain vascular calcification, microangiopathy, and microgliosis (Maheshwari et al. 2023). Renal Pi transporters are regulated, may provide novel drug targets for prevention or treatment of hyperphosphatemia, and contribute to the genetic risk to develop kidney stones and CKD (Wagner et al. 2025). Kurita et al. 2025 generated a new Slc20a2 knockout mouse line as an in vivo model for primary brain calcification.
Example: SLC20A2 of Homo sapiens [Animals]
Substrates: sodium(1+), phosphate(3-)
Protein: SLC20A2 (Q08357) - Sodium-dependent phosphate transporter 2 - Homo sapiens (Human) - 12 TMS - Cell membrane / Multi-pass membrane protein
OMIM: 158378
PMIDs: 8302848, 14702039, 15489334, 11356966, 9151850, 11435563, 12205090, 15955065, 16790504, 18083107, 19413330, 22327515
Pfam: PF01384

2.A.20.2.4  Low affinity housekeeping Pi transporter, PHT2, Pht2;1, Pht2,1, PT2-1 of 587 aas (Młodzińska and Zboińska 2016). The cucumber (Cucumis sativus) ortholog is involved in cucumber growth and metabolism; PT2-1 transcript levels in roots were high when grown in low (limiting) Pi-containing media, but low when grown in high Pi media (Naureen et al. 2018). Expressing Pht2;1 of Pteris vittata enhances phosphate transport in chloroplasts and increases arsenic tolerance in Arabidopsis thaliana (Feng et al. 2021).
Example: Pht2;1 of Arabidopsis thaliana [Plants]
Substrates: phosphate(3-)
Protein: PHT2-1 (Q38954) - Inorganic phosphate transporter 2-1, chloroplastic - Arabidopsis thaliana (Mouse-ear cress) - 11 TMS - Plastid / Multi-pass membrane protein
PMIDs: 8932388, 10559441, 12172020, 10819329, 12177442, 12938931, 12766230, 15200639
Pfam: PF01384

2.A.20.2.5  The Pi:Na+ symporter, PfPit (669 aas; Saliba et al., 2006)
Example: PfPit of Plasmodium falciparum (Q7YUD6) [Malaria parasite]
Substrates: sodium(1+), phosphate(3-)
Protein: PiT (Q7YUD6) - Sodium-dependent phosphate transporter - Plasmodium falciparum - 10 TMS - Cytoplasmic vesicle / Multi-pass membrane protein
Pfam: PF01384

2.A.20.2.6  The Pi:(Na+)2 symporter, GLVR1, PiT1 or PiT-1 (Ravera et al., 2007). Mutating the conserved loop region between TMSs 2 and 3 alterred the binding properties of the transporter for Na+/Li+ and phosphate/arenate (Ravera et al. 2013).
Example: Pit1 of Xenopus tropicalis (Q5BL44) [Animals]
Substrates: sodium(1+), phosphate(3-)
Protein: slc20a1 (Q5BL44) - Sodium-dependent phosphate transporter 1 - Xenopus tropicalis (Western clawed frog) (Silurana tropicalis) - 10 TMS - Membrane / Multi-pass membrane protein
Pfam: PF01384

2.A.20.2.7  Na+-dependent phosphate transporter 1 (PiT-1). Gibbon ape leukemia virus receptor 1 (GLVR-1), Slc20A1 (KM=24μM). The protein has an experimentally tested 12 TMS topology (Farrell et al. 2009). A knock-out mutation of the mouse orthologue results in abnormal endocytosis in the yolk sac visceral endoderm and embyonic death at the 12.5 day stage (Wallingford and Giachelli 2014). PiT1 levels are elevanted in somatotroph adenomas and are positively associated with tumor size, invasive behavior and tumor recurrence in somatotroph adenomas. It may be associated with the activation of the Wnt/betacatenin signaling pathway (Li et al. 2019). The tails are important regulatory domains required for the endocytosis of the Rgt2 and Snf3 glucose sensing receptors triggered by different cellular stimuli (Xiao et al. 2024). Ehrlichia chaffeensis infects and proliferates inside monocytes and macrophages and causes human monocytic ehrlichiosis (HME), an emerging life-threatening tick-borne zoonosis. After internalization, E. chaffeensis resides in specialized membrane-bound inclusions, E. chaffeensis-containing vesicles (ECVs), to evade host cell innate immune responses and obtain nutrients (Li et al. 2024). Host cells recognize E. chaffeensis Ech_1067, a penicillin-binding protein, and then upregulate the expression of PIT1, which transports phosphate from ECVs to the cytosol to inhibit bacterial growth. CTGF (TC# 8.A.87.1.47) regulates mineralization in human mature chondrocyte by controlling Pit-1 and modulating ANK via BMP/Smad signalling (Xiao et al. 2024). PiT1 is the receptor for the endogenous retroviral envelope syncytin-B (TC# 1.G.9.1.3) involved in mouse placenta formation (Mousseau et al. 2024).
Example: SLC20A1 of Homo sapiens [Animals]
Substrates: sodium(1+), phosphate(3-)
Protein: SLC20A1 (Q8WUM9) - Sodium-dependent phosphate transporter 1 - Homo sapiens (Human) - 11 TMS - Membrane / Multi-pass membrane protein
PMIDs: 2078500, 15815621, 15489334, 9889306, 1309898, 1531369, 8411375, 7929240, 7966619, 8041748, 11009570, 12097582, 15641067, 18669648, 19413330
Pfam: PF01384

2.A.20.2.8  Na+:Pi transporter, SPT1 (Li et al., 2011)
Example: SPT1 of Dunaliella viridis (A7U4W2) [Plants]
Substrates: sodium(1+), phosphate(3-)
Protein: A7U4W2 - Sodium-dependent phosphate transporter - Dunaliella viridis - 10 TMS
PMIDs: 18662752
Pfam: PF01384

2.A.20.2.9  Putative phosphate permease HP_1491
Example: HP_1491 of Helicobacter pylori [Bacteria]
Substrates: phosphate(3-)
Protein: HP_1491 (O26024) - Putative phosphate permease HP_1491 - Helicobacter pylori (strain ATCC 700392 / 26695) (Campylobacter pylori) - 13 TMS - Cell membrane / Multi-pass membrane protein
PMIDs: 9252185
Pfam: PF01384

2.A.20.2.10  Phosphate:sodium symporter of 576 aas, Pho89 (Ahn et al. 2009).
Example: Pho89 of Komagataella pastoris (Yeast) (Pichia pastoris) [Fungi]
Substrates: sodium(1+), phosphate(3-)
Protein: B5M4W2 - Sodium phosphate symporter - Komagataella pastoris (Yeast) - 11 TMS

2.A.20.2.11  Phosphate transporter of 601 aas and 12 TMSs. Pho4.
Example: Pho4 of Trypanosoma cruzi [Euglenozoa]
Substrates: phosphate(3-)
Protein: Q4DWA0 - Phosphate transporter, putative - Trypanosoma cruzi (strain CL Brener) - 10 TMS

2.A.20.2.12  Putative phosphate:sodium symporter of 752 aas and 12 - 14 TMSs.
Example: PNaS family member of Lutibacter sp.
Protein: PHS53295.1 - phosphate:sodium symporter - Lutibacter sp. - 13 TMS

2.A.20.2.13  Putative sodium/phosphate symporter of 534 aas and 12 TMSs.
Example: Na+:Phosphate symporter of Emiliania huxleyi virus 84
Substrates: phosphate(3-)
Protein: AEO97646.1 - sodium/phosphate symporter - Emiliania huxleyi virus 84 - 12 TMS

2.A.20.2.14  Phosphate uptake transporter of 869 aas and 10 TMSs, 6 N-terminal and 4 C-terminal. Toxoplasma expresses one Pi transporter harboring two PHO4 binding domains (N- and C-terminal) that typify the PiT Family. This transporter named TgPiT, localizes to the plasma membrane, the inward buds of the endosomal organelles termed VAC, and many cytoplasmic vesicles (Asady et al. 2020). It catalyzes Pi:Na+ = 1:2 iselectrogenically. Upon Pi limitation in the medium, TgPiT is more abundant at the plasma membrane. ΔTgPiT parasites accumulate 4-times more acidocalcisomes, storage organelles for phosphate, and exhibit many traits that differ from the wild type organims including poor virulence (Asady et al. 2020). Either PgPiT or PT2 is essential for growth (Cui et al. 2022).
Example: TgPiT of Toxoplasma gondii
Substrates: sodium(1+), phosphate(3-)
Protein: KYF39953.1 - putative phosphate transporter family protein - Toxoplasma gondii ARI - 10 TMS

2.A.20.3.1  Putative Na+-dependent Pi transporter
Example: Npt of Methanococcus jannaschii [Archaea]
Substrates: sodium(1+), phosphate(3-)
Protein: MJ0630 (Q58047) - Putative phosphate permease MJ0630 - Methanocaldococcus jannaschii (strain ATCC 43067 / DSM 2661 / JAL-1 / JCM 10045 / NBRC 100440) (Methanococcus jannaschii) - 10 TMS - Cell membrane / Multi-pass membrane protein
PMIDs: 8688087
Pfam: PF01384

2.A.20.3.2  Low affinity high velocity phosphate transporter, PitA if 320 aas (McCarthy et al. 2014).
Example: PitA of Metallosphaera cuprina [Crenarchaota]
Substrates: phosphate(3-)
Protein: F4G1L3 - Uncharacterized protein - Metallosphaera cuprina (strain Ar-4) - 10 TMS

2.A.20.3.3  Low affinity phosphate transporter, PitA of 328 aas
Example: PitA of Sulfolobus solfataricus [Crenarchaota]
Substrates: phosphate(3-)
Protein: D0KN24 - Phosphate transporter - Sulfolobus solfataricus (strain 98/2) - 10 TMS

2.A.20.3.4  Low affinity phosphate carrier, PitA of 309 aas.
Example: PitA of Archaeoglobus profundus [Euryarchaota]
Substrates: phosphate(3-)
Protein: D2RDX9 - Phosphate transporter - Archaeoglobus profundus (strain DSM 5631 / JCM 9629 / NBRC 100127 / Av18) - 10 TMS

2.A.20.4.1  Sulfate:H+ symporter, CysP (Aguilar-Barajas et al., 2011; Mansilla and de Mendoza, 2000)
Example: CysP (YlnA) of Bacillus subtilis [Bacteria]
Substrates: hydron, sulfate
Protein: cysP (O34734) - Sulfate permease CysP - Bacillus subtilis (strain 168) - 11 TMS - Cell membrane / Multi-pass membrane protein
PMIDs: 9384377, 11004190, 10784039
Pfam: PF01384